MNXR95238: Blood group intracellular transport

Reaction: Type IIIA glycolipid [side 1] = Type IIIA glycolipid [side 2]
Mass and charge balanced. Transport between compartments.
Compounds:
- Type IIIA glycolipid (MNXM735710; biggM:acgalfucgalacgalfuc12gal14acglcgalgluside_cho)

The same reaction in each source database:
- BiGG ACGALFUCGALACGALFUC12GAL14ACGLCGALGLUSIDEte_cho (Blood group intracellular transport): Type IIIA glycolipid [cytosol] = Type IIIA glycolipid [extracellular]
- BiGG ACGALFUCGALACGALFUC12GAL14ACGLCGALGLUSIDEtg_cho (Blood group intracellular transport): Type IIIA glycolipid [cytosol] = Type IIIA glycolipid [Golgi]
- BiGG EX_acgalfucgalacgalfuc12gal14acglcgalgluside_cho_e (Type IIIA glycolipid exchange): Type IIIA glycolipid [model boundary] = Type IIIA glycolipid [extracellular]
